Methoxychlor
organism not stated, Comparative Toxicogenomics Database, MeSH D008731

Methoxychlor binds to protein:
- AR (PMID 25349334)
- ESR1 (PMID 16787999)

Methoxychlor results in decreased expression of:
- CCL2 (PMID 21788198)
- ESR2 (PMID 23303685)

Methoxychlor affects the methylation of gene:
- ESR1 (PMID 23303685)

Methoxychlor metabolite binds to protein:
- ESR1 (PMID 14664857)

Methoxychlor results in increased methylation of promoter:
- ESR2 (PMID 23303685)

Methoxychlor affects the expression of:
- SERPINE1 (PMID 21788198)

Interactions in context:
- Methoxychlor binds to and results in decreased activity of AR protein (PMID 24362045)
- Methoxychlor metabolite binds to and results in decreased activity of AR protein (PMID 11509743)
- CYP2C19 protein results in increased metabolism of Methoxychlor (PMID 18585438)
- CYP2C5 protein results in increased metabolism of Methoxychlor (PMID 18585438)
- CYP2C9 protein results in increased metabolism of Methoxychlor (PMID 18585438)
- Methoxychlor metabolite binds to and results in increased activity of ESR1 protein (PMID 11509743)
- Methoxychlor metabolite binds to and results in decreased activity of ESR2 protein (PMID 11509743)

Effects on cell and tissue processes:
- Methoxychlor affects epigenetic regulation of gene expression (PMID 23869203)
- Methoxychlor results in increased positive regulation of intracellular estrogen receptor signaling pathway (PMID 30192161)
